MNXR165807: 15-hydroxyprostaglandin dehydrogenase (NAD(+))

Reaction: NADH (MNXM10) + 15-oxoprostaglandin E1 (MNXM1104200) + H(+) (MNXM1) = prostaglandin E1 (MNXM730388) + NAD(+) (MNXM8)
Mass and charge balanced.
EC numbers: 1.1.1.141 (15-hydroxyprostaglandin dehydrogenase (NAD(+)))

The same reaction in each source database:
- MetaCyc RXN-22266: prostaglandin E1 + NAD+ => 15-dehydro-prostaglandin E1 + NADH + H+
- Rhea 16477: prostaglandin E1 + NAD(+) = 15-oxoprostaglandin E1 + NADH + H(+)
